POU2AF2 (Homo sapiens): relations recorded in Comparative Toxicogenomics Database

POU2AF2 is affected by Arsenic [PMID 25304211]; benzo[a]pyrene [PMID 27901495]; bisphenol A [PMID 31601247]; dicrotophos [PMID 28302478]; fulvestrant [PMID 31601247].